pyruvate kinase
Rhea reaction RHEA:56948

Enzyme classification: EC 2.7.1.40, pyruvate kinase
Equation: UTP + pyruvate = phosphoenolpyruvate + UDP + H(+)
Left side:
- UTP [UTP(4−)]: CHEBI:46398; formula C9H11N2O15P3, charge -4; SMILES O=c1ccn([C@@H]2O[C@H](COP(=O)([O-])OP(=O)([O-])OP(=O)([O-])[O-])[C@@H](O)[C@H]2O)c(=O)[nH]1
- pyruvate: CHEBI:15361; formula C3H3O3, charge -1; SMILES CC(=O)C(=O)[O-]
Right side:
- phosphoenolpyruvate [phosphonatoenolpyruvate]: CHEBI:58702; formula C3H2O6P, charge -3; SMILES C=C(OP(=O)([O-])[O-])C(=O)[O-]
- UDP [UDP(3−)]: CHEBI:58223; formula C9H11N2O12P2, charge -3; SMILES O=c1ccn([C@@H]2O[C@H](COP(=O)([O-])OP(=O)([O-])[O-])[C@@H](O)[C@H]2O)c(=O)[nH]1
- H(+) [hydron]: CHEBI:15378; formula H, charge 1; SMILES [H+]
Reaction SMILES (left to right): O=C1C=CN([C@@H]2O[C@H](COP(=O)([O-])OP(=O)([O-])OP(=O)([O-])[O-])[C@@H](O)[C@H]2O)C(=O)N1.CC(=O)C(=O)[O-]>>C=C(OP(=O)([O-])[O-])C(=O)[O-].O=C1C=CN([C@@H]2O[C@H](COP(=O)([O-])OP(=O)([O-])[O-])[C@@H](O)[C@H]2O)C(=O)N1.[H+]
Status: approved, chemically balanced.
Cross-references: KEGG R00659
Specific form of: a ribonucleoside 5'-triphosphate + pyruvate = a ribonucleoside 5'-diphosphate + phosphoenolpyruvate + H(+) (RHEA:56960)

Literature: PMID:11104698, PMID:14389299, PMID:10983413, PMID:13618030, PMID:14907737, PMID:39009072
